One subsystem of iAF1260b, a genome-scale metabolic model of Escherichia coli str. K-12 substr. MG1655: 5 reactions.
The model file names no subsystems; reactions are grouped by the subsystem or pathway that their identifiers have in BiGG, VMH, KEGG or MetaCyc, so a group may be only a fragment of its pathway.

Boundary reactions, cytosol, leaves the system: 4-Hydroxy-benzyl alcohol; 5'-deoxyribose; Aminoacetaldehyde; 4-hydroxy-5-methyl-3(2H)-furanone; Oxamate.

Subsystem: Intracellular demand